MNXR114140: very-long-chain acyl-CoA:malonyl-CoA C-acyltransferase (decarboxylating)

Reaction: malonyl-CoA (MNXM1106093) + a very-long-chain acyl-CoA (MNXM162814) = CO2 (MNXM13) + a very-long-chain 3-oxoacyl-CoA (MNXM148558) + CoA (MNXM727276)
Not balanced or not checked.
EC numbers: 2.3.1.199 (very-long-chain 3-oxoacyl-CoA synthase)

The same reaction in each source database:
- KEGG R10825 (very-long-chain acyl-CoA:malonyl-CoA C-acyltransferase (decarboxylating)): Very-long-chain acyl-CoA + Malonyl-CoA <=> Very-long-chain 3-oxoacyl-CoA + CO2 + CoA
- Rhea 32727: a very-long-chain acyl-CoA + malonyl-CoA + H(+) = a very-long-chain 3-oxoacyl-CoA + CO2 + CoA
